NLRP3 inflammasome in endothelial dysfunction
NLRP3 inflammasome in endothelial dysfunction. Baochen Bai, et al. Cell Death Dis. 2020 Sep;11(9):776. PMC7501262, F5

Schematic representation of ncRNAs upregulated or downregulated in multiple endothelial dysfunction-related disease models. These ncRNAs mediate endothelial dysfunction by directly or indirectly activating the NLRP3 inflammasome signaling pathway. The reported diseases mainly include myocardial ischemia/reperfusion (I/R) injury, sepsis-induced brain injury, type 2 diabetes mellitus (T2MD), diabetic retinopathy, and atherosclerosis. Moreover, miR-20b can be downregulated in H2O2-treated endothelial cells (ECs) and induces EC senescence by activating NLRP3 inflammasome. In addition, miR-101-3p is downregulated in serum deprivation-induced EC apoptosis, which is partially induced by activating the NLRP3 inflammasome signaling pathway. In this figure, the red upward arrow indicates upward adjustment, and the black downward arrow indicates downward adjustment.

Text mining of the figure suggests these Homo sapiens genes: NLRP3, MIR20B, MALAT1, MEG3
